Organism: Staphylococcus aureus (strain COL)

Sub-pathway: XMP from xanthine
Step 1 of 1: Xanthine phosphoribosyltransferase, gene xpt (SACOL0458), UniProt Q5HIQ9, EC 2.4.2.22
  XMP + diphosphate = xanthine + 5-phospho-alpha-D-ribose 1-diphosphate [RHEA:10800]
  Location: Cytoplasm
  Function: Converts the preformed base xanthine, a product of nucleic acid breakdown, to xanthosine 5'-monophosphate (XMP), so it can be reused for RNA or DNA synthesis.
  Evidence for the pathway: by sequence model

Pathway: XMP biosynthesis via salvage pathway (purine metabolism) in Staphylococcus aureus (strain COL).
